Nup93 (MGI:MGI:1919055)
Organism: Mus musculus
Type: Gene Ontology causal activity model

Annotated activities:
- Nup93 has protein binding; input Cfap144 [PMID 30279523]
Other statements:
- Nup93 (located in centrosome) [PMID 30279523]